Curated chemical-gene interactions, Comparative Toxicogenomics Database
Organism: organism not stated

The compound binds to protein:
- LNPEP (PMID 21476495)

Compound: angiotensin II, des-Asp(1)-des-Arg(2)-Ile(5)- (MeSH C012877)
